A compound

## Properties
  Formula: C10H5ClO2
  Exact mass: 191.9978
  Mol weight: 192.5985

This compound is 2-Chloro-1,4-naphthoquinone.
KEGG compound C03753

## Cross-references
  CAS: 1010-60-2
  PubChem: 6512
  ChEBI: 28160
  NIKKAJI: J20.958I
